Fatty acid biosynthesis in Rickettsia rickettsii (strain Sheila Smith)

Class: Lipid metabolism

Member: Beta-ketoacyl-[acyl-carrier-protein] synthase III, gene fabH (A1G_06570), UniProt A8GTP2, EC 2.3.1.180
  malonyl-[ACP] + acetyl-CoA + H(+) = 3-oxobutanoyl-[ACP] + CO2 + CoA [RHEA:12080]
  Location: Cytoplasm
  Evidence for the pathway: by sequence model
